Decr1, 2,4-dienoyl CoA reductase 1, mitochondrial (Rattus norvegicus)

Lipid-related gene in the LIPID MAPS Proteome Database (LMP012900). Gene ID 117543. UniProt Q64591.

Alternate names: 2,4-dienoyl-CoA reductase, mitochondrial; 4-enoyl-CoA reductase;
Map Location: 5q13
EC Number: 1.3.1.34
Summary: catalyzes the conversion of trans-2,3-didehydroacyl-CoA and NADP(+) to trans,trans-2,3,4,5-tetradehydroacyl-CoA and NADPH [RGD, Feb 2006]
Catalytic Activity: Trans-2,3-didehydroacyl-CoA + NADP(+) = trans,trans-2,3,4,5-tetradehydroacyl-CoA + NADPH.
Function: Auxiliary enzyme of beta-oxidation. It participates in the metabolism of unsaturated fatty enoyl-CoA esters having double bonds in both even- and odd-numbered positions. Catalyzes the NADP-dependent reduction of 2,4-dienoyl-CoA to yield trans-3- enoyl-CoA.
Similarity: Belongs to the short-chain dehydrogenases/reductases (SDR) family. 2,4-dienoyl-CoA reductase subfamily
Subcellular Location: Mitochondrion.
Subunit: Homotetramer
Reactome pathways: Fatty acid, triacylglycerol, and ketone body metabolism; Metabolism; Metabolism of lipids and lipoproteins; Mitochondrial Fatty Acid Beta-Oxidation; mitochondrial fatty acid beta-oxidation of unsaturated fatty acids
GO function: 2,4-dienoyl-CoA reductase (NADPH) activity (ISS)
GO process: fatty acid beta-oxidation (ISS)
GO component: mitochondrion (IEA)
Domains: Glucose/ribitol dehydrogenase; NAD(P)-binding domain